Mccc1 (MGI:MGI:1919289)
Organism: Mus musculus
Type: Gene Ontology causal activity model

Other statements:
- Mccc1 (contributes to methylcrotonoyl-CoA carboxylase activity) [sequence orthology: GO_REF:0000008]
- Mccc1 (located in mitochondrial inner membrane) [high throughput direct assay: PMID 12865426]
- Mccc1 (located in mitochondrion (part of brain)) [high throughput direct assay: PMID 14651853]
- Mccc1 (located in mitochondrion (part of heart)) [high throughput direct assay: PMID 14651853]
- Mccc1 (located in mitochondrion (part of liver)) [high throughput direct assay: PMID 14651853]
- Mccc1 (located in mitochondrion (part of metanephros)) [high throughput direct assay: PMID 14651853]
- Mccc1 (located in mitochondrion) [high throughput direct assay: PMID 18614015]
- Mccc1 (part of methylcrotonoyl-CoA carboxylase complex) [sequence orthology: GO_REF:0000008]